Organism: Babesia bovis T2Bo
Source: Library of Apicomplexan Metabolic Pathways (LAMP)

Enzymes:
- Glycerol-3-phosphate O-acyltransferase; EC Number: 2.3.1.15; Gene id: BBOV_IV005200
- Diacylglycerol O-acyltransferase; EC Number: 2.3.1.20; Gene id: BBOV_IV004970
- 1-acyl-Glycerol-3-phosphate O-acyltransferase; EC Number: 2.3.1.51; Gene id: BBOV_II006950
- Diacylglycerol kinase; EC Number: 2.7.1.107; Gene id: BBOV_III004760
- Phospholipase A1; EC Number: 3.1.1.32; Gene id: BBOV_IV011470
- Phospholipase A2; EC Number: 3.1.1.4; Gene id: BBOV_III000510
- Phospholipase A2; EC Number: 3.1.1.4; Gene id: BBOV_III009800
- Phospholipase A2; EC Number: 3.1.1.4; Gene id: BBOV_III011780
- Phospholipase A2; EC Number: 3.1.1.4; Gene id: BBOV_IV003440
- Lysohospholipase; EC Number: 3.1.1.5; Gene id: BBOV_IV010560
- Phosphatidate phosphatase; EC Number: 3.1.3.4; Gene id: BBOV_II001270
- Phosphatidate phosphatase; EC Number: 3.1.3.4; Gene id: BBOV_III007170
- Phospholipase C; EC Number: 3.1.4.3; Gene id: BBOV_IV011070
- Glycerophosphodiester phosphodiesterase; EC Number: 3.1.4.46; Gene id: BBOV_IV010120
- Long-chain-fatty-acid-CoA-ligase; EC Number: 6.2.1.3; Gene id: BBOV_III002500
- Long-chain-fatty-acid-CoA-ligase; EC Number: 6.2.1.3; Gene id: BBOV_III010400
- Long-chain-fatty-acid-CoA-ligase; EC Number: 6.2.1.3; Gene id: BBOV_IV000960

This is the pathway Recycling of phospholipids

Sources and fates of metabolites:
- substrate Phosphatidylcholine, from Phosphatidylcholine metabolism, Host
- product Choline phosphate, used in Phosphatidylcholine metabolism
- substrate Phosphatidylethanolamine, from Phosphatidylethanolamine metabolism, Host
- product O-Phosphoethanolamine, used in Phosphatidylcholine metabolism, Phosphatidylethanolamine metabolism
